# G13038 + H2O <=> G13039 + N-Acetyl-D-glucosamine
KEGG reaction R07816

## Equation
G13038 + H2O <=> G13039 + N-Acetyl-D-glucosamine

## Compounds
* H2O (C00001, H2O)
* N-Acetyl-D-glucosamine (C00140, C8H15NO6)

## Pathways
* Glycosaminoglycan degradation (map00531)
* Metabolic pathways (map01100)

## Modules
* Heparan sulfate degradation (M00078)

## Enzymes
* alpha-N-acetylglucosaminidase (EC 3.2.1.50)

## Orthologs
* alpha-N-acetylglucosaminidase (NAGLU, K01205): human NAGLU; Arabidopsis CYL1
